# Camk1d (calcium/calmodulin-dependent protein kinase ID)

Organism: Mus musculus
Source: PhosphoSitePlus kinase-substrate dataset
Notation: residue and position, then seven residues on each side, with modifiable residues in lower case

Substrates (1):
- Camk1d (calcium/calmodulin-dependent protein kinase ID): S349 SFLLRRGsQESELRG (in vivo and in vitro)
